Type: protein
Organism: Homo sapiens

Targets:
[this protein] is a component of ChAHP (complex). PMID 29795351
[this protein] is a component of MBD2/NuRD complex (complex). PMID 27098840
[this protein] is a component of MBD3/NuRD complex (complex). PMID 27098840
[this protein] represses the expression of CD79A by transcriptional regulation (indirect). PMID 23071088

Regulator: CHD4
Identifier: Q14839
Protein name: ATP-dependent chromatin remodeler CHD4